ZNF528 (Homo sapiens): relations recorded in Comparative Toxicogenomics Database

ZNF528 is affected by aflatoxin B1 [PMID 27153756]; benzo[a]pyrene [PMID 27901495]; bisphenol A [PMID 31601247, 31715268]; doxorubicin [PMID 29803840]; folic acid [PMID 21867686]; fulvestrant [PMID 31601247]; ozone [PMID 35430440]; potassium chromate [PMID 22714537]; sodium arsenite [PMID 34032870]; sunitinib [PMID 31533062].